MNXR164551: reaction in the MetaNetX namespace

Reaction: S-hydroxy-L-cysteine residue = [Protein]-L-cysteine
Not balanced or not checked.

The same reaction in each source database:
- MetaCyc RXN-20019: a [protein]-S-hydroxy-L-cysteine <=> a [protein]-L-cysteine
